Ferrous Compounds
Homo sapiens, Comparative Toxicogenomics Database, MeSH D005296

Interactions in context:
- [[BGN mRNA alternative form binds to OTUB1 protein] which binds to and results in decreased ubiquitination of and results in increased stability of SLC7A11 protein] which results in decreased abundance of Ferrous Compounds (PMID 35234341)
- Cobalt inhibits the reaction [SLC11A2 protein results in increased transport of Ferrous Compounds] (PMID 22736759)
- Manganese inhibits the reaction [SLC11A2 protein results in increased transport of Ferrous Compounds] (PMID 22736759)
- SLC11A2 protein results in increased transport of Ferrous Compounds (PMID 22736759)
- Zinc inhibits the reaction [SLC11A2 protein results in increased transport of Ferrous Compounds] (PMID 22736759)

Effects on cell and tissue processes:
- [Cadmium Chloride results in decreased cellular iron ion homeostasis] which results in increased abundance of Ferrous Compounds, in Kidney Tubules, Proximal, Epithelial Cells, Cell Line, Transformed (PMID 35122928)
- Deferoxamine inhibits the reaction [[Cadmium Chloride results in decreased cellular iron ion homeostasis] which results in increased abundance of Ferrous Compounds], in Kidney Tubules, Proximal, Epithelial Cells, Cell Line, Transformed (PMID 35122928)
- Chloramphenicol inhibits the reaction [[Dapsone results in increased oxidation of Ferrous Compounds] which results in increased heme oxidation], in Erythrocytes (PMID 19998329)
- Cimetidine inhibits the reaction [[Dapsone results in increased oxidation of Ferrous Compounds] which results in increased heme oxidation], in Erythrocytes (PMID 19998329)
- [Dapsone results in increased oxidation of Ferrous Compounds] which results in increased heme oxidation, in Erythrocytes (PMID 19998329)
- Dipyridamole inhibits the reaction [Ferrous Compounds results in increased membrane lipid catabolic process] (PMID 1329255)
- Ferrous Compounds results in increased membrane lipid catabolic process (PMID 1329255)
- BGN mRNA alternative form inhibits the reaction [[erastin results in increased positive regulation of ferroptosis] which results in increased abundance of Ferrous Compounds], in Mammary Glands, Human, Cell Line, Tumor, Heterografts (PMID 35234341)
- [erastin results in increased positive regulation of ferroptosis] which results in increased abundance of Ferrous Compounds, in Mammary Glands, Human, Cell Line, Tumor, Heterografts (PMID 35234341)
